acetylcholine
Type: small molecule
Organism: Homo sapiens
Identifier: CHEBI:15355

Curated causal relations that act on it:
- ACHE (Acetylcholinesterase) down-regulates the quantity of acetylcholine (small molecule) by chemical modification.
  Evidence (PMID 15841900): Acetylcholinesterase (AChE) is one of the most crucial enzymes for nerve response and function. AChE catalyzes the hydrolysis of acylcholine esters with a relative specificity for acetylcholine. The intracellular effects of acetylcholine are mediated by the activation of nicotinic and muscarinic acetylcholine receptors (AChRs). AChE terminates transmission of neuronal impulses by rapid hydrolysis of acetylcholine.
- BCHE (Cholinesterase) down-regulates the quantity of acetylcholine (small molecule) by chemical modification.
  Evidence (PMID 15841900): The other subgroup, butyrylcholinesterase (BuChE) (or acyl- choline acyl-hydrolase, EC 3.1.1.8) also known as plasma, serum, benzoyl, false, butyryl, nonspecific, or type II ChE. BuChE exists in plasma and has more than eleven isoenzy- me variants. BuChE is also present in liver, smooth muscle, intestines, pancreas, heart and white matter of brain  It hydrolyzes butyrylcholine 4 times more rapidly than acetylcholine.